ECM (extracellular matrix)
Signalling relations curated in SPIKE. Organism: Homo sapiens.
extracellular matrix proteins

- Family with members: 
- Downstream: ECM activates (+) Integrin, alpha/beta1 by physical interaction, acting on ITGA3 [Lukashev 1998, PMID 9854310]
- Downstream: ECM activates (+) Cell adhesion by indirect [Lukashev 1998, PMID 9854310]